# KdgR regulon

Organism: Actinobacillus succinogenes 130Z
Source: RegPrecise 3
Regulator type: Transcription factor
Regulation mode: repressor
Size: 13 genes in 6 operons
Method: comparative genomics reconstruction; positions are relative to the first gene's start codon

Regulated operons:
Operon pelX
  Sites: TATTAAAATAATGTTTCAAAA at -117 (score 5.8); AAATAAAATTGTGTTATATTA at -73 (score 5.2)
  pelX (Asuc_1469): Exopolygalacturonate lyase (EC 4.2.2.9)
Operon togX-ogl
  Sites: ATTAAAAATAAAATTTTGTTT at -102 (score 5); AAATAAAATTTTGTTTCAAAA at -97 (score 5.8)
  togX (Asuc_1468): predicted oligogalacturonate transporter
  ogl (Asuc_1467): Oligogalacturonate lyase (EC 4.2.2.6)
Operon oglP-oglQ-oglM
  Site: ATTCAAAACATAATTTCATTT at -153 (score 5.5)
  oglP (Asuc_1923): predicted oligogalacturonate TRAP transporter, substrate-binding subunit
  oglQ (Asuc_1922): predicted oligogalacturonate TRAP transporter, small transmembrane subunit
  oglM (Asuc_1921): predicted oligogalacturonate TRAP transporter, large transmembrane subunit
Operon oglO
  Site: TTTTAAAACCATATTTCAATT at -148 (score 5.4)
  oglO (Asuc_1477): predicted oligogalacturonate-specific outer membrane porin
Operon kduD-spiX-kdgK-eda-kdgF
  Site: AATTGAAATTGTATTTCAGAA at -122 (score 5.4)
  kduD (Asuc_1474): 2-deoxy-D-gluconate 3-dehydrogenase (EC 1.1.1.125)
  spiX (Asuc_1473): predicted 4-deoxy-L-threo-5-hexosulose-uronate ketol-isomerase (EC 5.3.1.17)
  kdgK (Asuc_1472): 2-dehydro-3-deoxygluconate kinase (EC 2.7.1.45)
  eda (Asuc_1471): 2-dehydro-3-deoxyphosphogluconate aldolase (EC 4.1.2.14)
  kdgF (Asuc_1470): Pectin degradation protein
Operon kdgR
  Site: TTCTGAAATACAATTTCAATT at -126 (score 5.4)
  kdgR (Asuc_1475): 2-keto-3-deoxygluconate regulator, IclR family

Biological process: Pectin and polygalacturonate utlization
Effector: 2-keto-3-deoxygluconate
Regulator family: IclR
Regulator locus tag: Asuc_1475
Regulog: KdgR - Pasteurellales
